Pathway figure: IGF-1R/AKT pathway determines cell fate in response to p53
Paper: The IGF-1R/AKT pathway determines cell fate in response to p53. Lei Duan, et al. Transl Cancer Res. 2016 Dec;5(6):664-675. PMC5617345, Fig 2
Automatic matches of the figure's words to Homo sapiens gene names (unchecked): IGFBP3, IGF1, IGF1R, PTEN, MDM2

Caption: p53 activated by DNA damage can inhibit the IGF-1R/AKT/mTORC1 pathway at multiple points to block proliferation, growth, and survival. AKT-mediated phosphorylation of MDM2 can increase the ability of MDM2 to degrade p53. mTORC1-dependent cell growth is inhibited in response to low energy or nutrient levels. Low glucose levels activate AMPK which then phosphorylates and activates TSC2, leading to inhibition of mTORC1. AMPK also promotes p53 phosphorylation at S15, resulting in p53-mediated cell cycle arrest. Amino acid depletion can inhibit mTORC1 by promoting dissociation of mTORC1 from the lysosome. Amino acid depletion can also activate p53 resulting in p53-dependent cell cycle arrest.
